Reaction: alpha-D-mannose 6-phosphate + H(+) + ADP = ATP + beta-D-mannose
Mass and charge balanced.
Compounds:
- alpha-D-mannose 6-phosphate (MNXM1364108; chebi:60332), C6H11O9P, charge -2, SMILES O=P([O-])([O-])OC[C@H]1O[C@H](O)[C@@H](O)[C@@H](O)[C@@H]1O
- H(+) (MNXM1; mnx:PROTON), H, charge 1, SMILES [H+]
- ADP (MNXM40333; chebi:456216), C10H12N5O10P2, charge -3, SMILES NC1=NC=NC2=C1N=CN2[C@@H]1O[C@H](COP(=O)([O-])OP(=O)([O-])[O-])[C@@H](O)[C@H]1O
- ATP (MNXM3; chebi:30616), C10H12N5O13P3, charge -4, SMILES NC1=NC=NC2=C1N=CN2[C@@H]1O[C@H](COP(=O)([O-])OP(=O)([O-])OP(=O)([O-])[O-])[C@@H](O)[C@H]1O
- beta-D-mannose (MNXM731842; chebi:28563), C6H12O6, charge 0, SMILES OC[C@H]1O[C@@H](O)[C@@H](O)[C@@H](O)[C@@H]1O

The same reaction in each source database:
- ModelSEED: ATP + beta-D-Mannose = ADP + H+ + D-mannose-6-phosphate

Names: ATP:D-mannose 6-phosphotransferase; R01326; hexokinase
EC numbers: 2.7.1.1 (hexokinase)
Source identifiers: ModelSEED rxn15174
MetaNetX MNXR173179
